Biological processes associated with up-regulated genes after cecal ligation and puncture and back-regulated by landiolol infusion
Effect of landiolol on sex-related transcriptomic changes in the myocardium during sepsis. Thi Thom Tran, et al. Intensive Care Med Exp. 2019 Dec;7:50. PMC6701793, F2

Biological processes associated with up-regulated genes after cecal ligation and puncture and back-regulated by landiolol infusion. a Venn diagram associated with the 1259 up-regulated genes in CLP group and the 418 down-regulated genes in CLP plus landiolol group in males. The 226 common genes represent regulated genes with a characteristic V form, up-regulated in sepsis and back-regulated by landiolol infusion. From these 226 common genes, a gene ontology analysis with the DAVID Database revealed significant biological processes (P-Benjamini < 0.05). A gene network diagram was performed using Cytoscape integrating the 226 genes (light grey circles) with their associated biological processes (dark grey rectangles). Genes associated with the JAK/STAT pathway, IL6R and STAT, with the PI3K/AKT and focal adhesion pathways, FGF2 and NFκB1, and with the mitogen-activated protein kinase and tumour necrosis factor-α pathways, cyclic adenosine monophosphate responsive element modulator and MAPK14 and GRK5, are surrounded by a black circle. b Venn diagram associated with the 506 up-regulated genes in CLP group and the 12 down-regulated genes in CLP plus landiolol group in females. Note that only 12 genes were down-regulated in CLP plus landiolol condition and that only seven of them were back-regulated. No significant biological processes were found associated to these seven genes presented in the table; two genes are members of the adrenergic signalling in the cardiomyocyte KEGG-pathway and the others are isolated genes. CLP cecal ligation and puncture, CLP + Lnd CLP plus landiolol

Text mining of the figure suggests these Homo sapiens genes: LCN2, A2M, HNRNPA1, MGST2, ENTPD1, CDA, RPL10A, LBP, TEAD1, TRH, MAPKAPK2, PXK, AHSG, CERK, CREM, ABR, MAPK14, AKAP13, NFKB1, SHC1, ABL1, PTPRN, IPPK, NUDT4, EDNRB, TP53INP1, ACE, NUP93, FLOT1, PTPN2, CAPN10, HSPB1, MAX, STAT3, SCP2, SPTLC2, ACER2, PTPN12, MARK1, NLE1, ERCC3, FGF2, IMPDH2, NTF3, ST3GAL1, ECSCR, LDLRAD4, CD59, PDE10A, SLC35F6, FNDC3B, VASH1, VAPA, ANP32B, CFDP1, NOS1AP, RCAN2, CENPA, MYBPC2, APP, BDH1, HMOX1, DBH, CSNK1A1, ARHGAP10, CTTN
Text mining of the figure suggests these Mus musculus genes: Lcn2, A2m, Hnrnpa1, Mgst2, Entpd1, Cda, Rpl10a, Lbp, Tead1, Trh, Mapkapk2, Pxk, Ahsg, Cerk, Crem, Abr, Mapk14, Akap13, Nfkb1, Shc1, Abl1, Ptprn, Ippk, Nudt4, Ednrb, Ace, Nup93, Flot1, Ptpn2, Dh, Capn10, Hspb1, Max, Stat3, Scp2, Sptlc2, Acer2, Ptpn12, Mark1, Nle1, Ercc3, Fgf2, Impdh2, Ntf3, St3gal1, Ecscr, Ldlrad4, Pde10a, Slc35f6, Fndc3b, Vash1, Vapa, Anp32b, Cfdp1, Nos1ap, Rcan2, Cenpa, Mybpc2, App, Bdh1, Hmox1, Dbh, Csnk1a1, Arhgap10, Cttn
